MNXR147799: 2,3-Dehydroacyl-CoA:1-acyl-sn-glycerol-3-phosphate 2-O-acyltransferase

Reaction: 1,2-diacyl-sn-glycerol 3-phosphate + CoA = 1-Acyl-sn-glycerol 3-phosphate + Dehydroacyl-CoA
Not balanced or not checked.
Compounds:
- 1,2-diacyl-sn-glycerol 3-phosphate (MNXM1107828; seedM:cpd11422), C5H5O8P*2, charge -2, SMILES [*]C(=O)OCC(COP(=O)([O-])[O-])OC([*])=O
- CoA (MNXM727276; chebi:57287), C21H32N7O16P3S, charge -4, SMILES CC(C)(COP(=O)([O-])OP(=O)([O-])OC[C@H]1O[C@@H](N2C=NC3=C2N=CN=C3N)[C@H](O)[C@@H]1OP(=O)([O-])[O-])[C@@H](O)C(=O)NCCC(=O)NCCS
- 1-Acyl-sn-glycerol 3-phosphate (MNXM728511; seedM:cpd00517), C4H6O7P*, charge -2, SMILES [*]C(=O)OC[C@@H](O)COP(=O)([O-])[O-]
- Dehydroacyl-CoA (MNXM741125; seedM:cpd11707), C24H33N7O17P3S*, charge -4, SMILES [*]/C=C/C(=O)SCCNC(=O)CCNC(=O)[C@H](O)C(C)(C)COP(=O)([O-])OP(=O)([O-])OC[C@H]1O[C@@H](N2C=NC3=C(N)N=CN=C32)[C@H](O)[C@@H]1OP(=O)([O-])[O-]
EC numbers: 2.3.1.51 (1-acylglycerol-3-phosphate O-acyltransferase)

The same reaction in each source database:
- ModelSEED rxn06235 (2,3-Dehydroacyl-CoA:1-acyl-sn-glycerol-3-phosphate 2-O-acyltransferase; 2,3-Dehydroacyl-CoA:1-acyl-sn-glycerol-3-phosphate; 2-O-acyltransferase; R02760): 1-Acyl-sn-glycerol 3-phosphate + Dehydroacyl-CoA = CoA + 1,2-diacyl-sn-glycerol 3-phosphate
